EC 3.1.1.7: acetylcholinesterase (BRENDA) (part 9 of 17)

Zugno, A.I.; Pereira, L.O.; Mattos, C.; Scherer, E.B.; Netto, C.A.; Wyse, A.T. Guanidinoacetate administration increases acetylcholinesterase activity in striatum of rats and impairs retention of an inhibitory avoidance task (2008), Metab. Brain Dis., 23, 189-198.
Organisms: Rattus norvegicus
Natural substrates and products: AChE is an acetylcholine-hydrolyzing enzyme and is implicated in cognitive functions and probably plays important roles in neurodegenerative disorders, including Alzheimer's disease
Activators (+): Guanidinoacetate (accumulates in guanidinoacetate methyltransferase deficiency, and increases the enzyme activity in the striatum and affecting memory acquisition, consolidation and retrieval of stepdown inhibitory avoidance task in rats, overview)
Source tissue: brain; corpus striatum
pH optimum: 7.5 (assay at)
Temperature optimum: 25 °C (assay at)
Names used: AChE

Silveyra, M.X.; Evin, G.; Montenegro, M.F.; Vidal, C.J.; Martinez, S.; Culvenor, J.G.; Saez-Valero, J. Presenilin 1 interacts with acetylcholinesterase and alters its enzymatic activity and glycosylation (2008), Mol. Cell. Biol., 28, 2908-2919.
Organisms: Homo sapiens
Substrates and products: S-acetylthiocholine iodide + H2O -> acetate + thiocholine iodide (detection with 5,5'-dithio-bis-2-nitrobenzoic acid, i.e. DTNB)
Activators (+): presenilin 1 (i.e. PS1, the transmembrane protein plays a critical role in the gamma-secretase processing of the amyloid precursor protein to generate the beta-amyloid peptide, which accumulates in plaques in the pathogenesis of Alzheimers disease. The PS1-A246E pathogenic mutation expressed in transgenic mice leads to decreased AChE activity and alteration of AChE glycosylation, accessibility to its peripheral binding site, and the peripheral binding site, which may reflect a shift in protein conformation and disturbed AChE maturation)
Localisation: subcellular co-localization of PS1 and AChE in cultured cells perinuclear rigion and co-expression patterns of PS1 and AChE in brain sections from controls and subjects with sporadic or familial Alzheimer's disease; perinuclear space (perinuclear region of the cytoplasm of cultured cells); plasma membrane
Source tissue: brain (cerebral, frontal cortex, subcellular co-localization of PS1 and AChE in the perinuclear region of the cytoplasm of cultured cells, and co-expression patterns of PS1 and AChE in brain sections from controls and subjects with sporadic or familial Azlheimer's disease)
Post-translational modification: glycoprotein (mutation of presenilin 1 affects the enzyme glycosylation)
Temperature optimum: 22 °C (assay at)
Cloning: semiquantitative PCR expression analysis, overview
Names used: AChE

Jazi, R.; Lalonde, R.; Qian, S.; Strazielle, C. Regional brain evaluation of acetylcholinesterase activity in PS1/A246E transgenic mice (2009), Neurosci. Res., 63, 106-114.
Organisms: Mus musculus
Natural substrates and products: presenilin 1, PS1, is required for enzyme activity in the brain, PS1/A246E transgenic mice have altered AChE activity in several regions also vulnerable in Alzheimer pathology, overview
Activators (+): presenilin 1 (PS1, required for enzyme activity in the brain, overview. PS1-deficient mice show upregulation of AChE activity in major cholinergic cell nuclei and in cortical and thalamic regions responsible for selective attention and visuomotor coordination, as well as limbic structures with related regions involved in cognition, arousal, emotion, and plasticit, overview)
Specific activity: enzyme activity in wild-type and PS1/A246E transgenic mice, overview
Source tissue: amygdala; brain (medial septum, vertical diagonal band,substantia inominata, eye field, posterior parietal and visual cortices, posterior thalamic and lateral geniculate nuclei, hippocampal formation and amygdala, midline, periventricular, reticular thalamic nuclei, and lateral prefrontal, agranular insular cortices); cerebral cortex; corpus striatum; forebrain; hippocampus; brain tissue localization of AChE, overview
Names used: AChE

Fallarero, A.; Oinonen, P.; Gupta, S.; Blom, P.; Galkin, A.; Mohan, C.G.; Vuorela, P.M. Inhibition of acetylcholinesterase by coumarins: the case of coumarin 106 (2008), Pharmacol. Res., 58, 215-221.
Organisms: Electrophorus electricus
Protein: type VI-S AChE
Inhibitors (-): coumarin 106 (exhibits mixed-type AChE inhibition, targets a primary binding site at the active gorge and a secondary peripheral anionic binding site. Analysis of inhibitor binding, overview); galanthamine
Ki: 0.00236 mM for coumarin 106
IC50: 0.00497 mM for coumarin 106
pH optimum: 8 (assay at)
Temperature optimum: 25 °C (assay at)
Names used: AChE; type VI-S AChE

Maia, A.; Schmitz-Afonso, I.; Martin, M.T.; Awang, K.; Laprevote, O.; Gueritte, F.; Litaudon, M. Acylphenols from Myristica crassa as new acetylcholinesterase inhibitors (2008), Planta Med., 74, 1457-1462.
Organisms: Electrophorus electricus
Substrates and products: S-acetylthiocholine iodide + H2O -> acetate + thiocholine iodide (detection with 5,5'-dithio-bis-2-nitrobenzoic acid, i.e. DTNB)
Inhibitors (-): giganteone C (isolated from ethyl acetate and methanol extracts from the leaves and the fruits of Myristica crassa, structure analysis by mass spectrometry); maingayone B (isolated from ethyl acetate and methanol extracts from the leaves and the fruits of Myristica crassa, structure analysis by mass spectrometry); maingayone C (isolated from ethyl acetate and methanol extracts from the leaves and the fruits of Myristica crassa, structure analysis by mass spectrometry); malabaricone A (isolated from ethyl acetate and methanol extracts from the leaves and the fruits of Myristica crassa, structure analysis by mass spectrometry); malabaricone B (isolated from ethyl acetate and methanol extracts from the leaves and the fruits of Myristica crassa, structure analysis by mass spectrometry); malabaricone C (isolated from ethyl acetate and methanol extracts from the leaves and the fruits of Myristica crassa, structure analysis by mass spectrometry); promalabaricone B; promalabaricone C; tacrine
IC50: 0.0094 mM for malabaricone B; 0.011 mM for malabaricone A; 0.0117 mM for malabaricone C; 0.07 mM for giganteone C (above); 0.07 mM for maingayone B (above); 0.07 mM for maingayone C (above); 0.07 mM for giganteone A (above); 0.115 mM for tacrine; 0.14 mM for promalabaricone B (above); 0.14 mM for promalabaricone C (above)
pH optimum: 8 (assay at)
Temperature optimum: 25 °C (assay at)
Names used: AChE

Lima, M.M.; Lopez, J.A.; David, J.M.; Silva, E.P.; Giulietti, A.M.; de Queiroz, L.P.; David, J.P. Acetylcholinesterase activity of alkaloids from the leaves of Waltheria brachypetala (2008), Planta Med., 75, 335-337.
Organisms: Homo sapiens
Inhibitors (-): 8-methoxyflindersine (an alkaloid isolated from Waltheria brachypetala); N-methylwaltherione (an alkaloid isolated from Waltheria brachypetala); physostigmine (71.2% inhibition at 0.1 mg/ml); waltherine (an alkaloid isolated from Waltheria brachypetala, 51.4% inhibition at 0.1 mg/ml); waltherione-A (an alkaloid isolated from Waltheria brachypetala, Waltheria douradinha, Melochia chamaedrys, and Melochia odorata leaves); waltherione-B (an alkaloid isolated from Waltheria brachypetala)
Source tissue: erythrocyte

Sato, R.; Matsumoto, T.; Hidaka, N.; Imai, Y.; Abe, K.; Takahashi, S.; Yamada, R.H.; Kera, Y. Cloning and expression of carp acetylcholinesterase gene in Pichia pastoris and characterization of the recombinant enzyme (2009), Protein Expr. Purif., 64, 205-212.
Organisms: Cyprinus carpio
Protein: ache (B7X755)
Substrates and products: butyrylthiocholine iodide + H2O -> thiocholine iodide + butyrate; propionylthiocholine iodide + H2O -> thiocholine iodide + propionate; S-acetylthiocholine iodide + H2O -> acetate + thiocholine iodide (detection with 5,5'-dithio-bis-2-nitrobenzoic acid, i.e. DTNB, the enzyme contains a Ser, Glu, and His catalytic triad, overview)
Inhibitors (-): acetylthiocholine (the recombinant carp AChE shows substrate inhibition at high substrate concentrations of acetyl- and propionylthiocholine); acetylthiocholine iodide; butyrylthiocholine; butyrylthiocholine iodide; BW284c51; diisopropylfluorophosphate; edrophonium; ethopropazine (low inhibition); Phenylmethylsulfonylfluoride; procainamide (low inhibition); propionylthiocholine (the recombinant carp AChE shows substrate inhibition at high substrate concentrations of acetyl- and propionylthiocholine)
Ki: 0.0056 mM for acetylthiocholine iodide (pH 7.6, 40°C, native enzyme); 0.175 mM for acetylthiocholine iodide (pH 7.6, 40°C, recombinant enzyme); 0.418 mM for butyrylthiocholine iodide (pH 7.6, 40°C, native enzyme)
IC50: 0.00217 mM for ethopropazine (pH 7.6, 40°C, recombinant enzyme); 0.00294 mM for Phenylmethylsulfonylfluoride (pH 7.6, 40°C, recombinant enzyme); 0.00305 mM for Phenylmethylsulfonylfluoride (pH 7.6, 40°C, native enzyme); 0.00335 mM for ethopropazine (pH 7.6, 40°C, native enzyme); 0.00347 mM for procainamide (pH 7.6, 40°C, native enzyme); 0.00356 mM for procainamide (pH 7.6, 40°C, recombinant enzyme); 0.00439 mM for diisopropylfluorophosphate (pH 7.6, 40°C, recombinant enzyme); 0.00441 mM for diisopropylfluorophosphate (pH 7.6, 40°C, native enzyme); 0.00522 mM for edrophonium (pH 7.6, 40°C, recombinant enzyme); 0.0066 mM for edrophonium (pH 7.6, 40°C, native enzyme); 0.00682 mM for BW284c51 (pH 7.6, 40°C, recombinant enzyme); 0.00722 mM for BW284c51 (pH 7.6, 40°C, native enzyme)
KM: 0.000232 mM for acetylthiocholine iodide (pH 7.6, 40°C, native enzyme); 0.00041 mM for butyrylthiocholine iodide (pH 7.6, 40°C, native enzyme); 0.000526 mM for propionylthiocholine iodide (pH 7.6, 40°C, native enzyme); 0.00205 mM for acetylthiocholine iodide (pH 7.6, 40°C, recombinant enzyme); 0.00605 mM for propionylthiocholine iodide (pH 7.6, 40°C, recombinant enzyme); 0.109 mM for butyrylthiocholine iodide (pH 7.6, 40°C, recombinant enzyme)
Specific activity: 42 µmol/min/mg (mutant enzyme lacking the T peptide and possessing a Saccharomyces cerevisiae alpha-factor prepro signal sequence in recombinant Pichia pastoris cells); 176 µmol/min/mg (wild-type enzyme in recombinant Pichia pastoris cells); 181 µmol/min/mg (mutant enzyme lacking the T peptide in recombinant Pichia pastoris cells); 4970 µmol/min/mg (purified recombinant wild-type enzyme)
Source tissue: muscle
Post-translational modification: glycoprotein (the enzyme is N-glycosylated, and the sequence contains N-glycosylation consensus sites)
Variants: construction of two mutant enzymes, one lacking the T peptide and the second lacking the T peptide and containing the alpha-factor prepro signal sequence from Saccharomyces cerevisiae in place of the original signal sequence
Subunits: x * 73000 + x * 54000 + x * 22000, recombinant enzyme, SDS-PAGE
Molecular weight: 22000 Da (x * 73000 + x * 54000 + x * 22000, recombinant enzyme, SDS-PAGE); 54000 Da (x * 73000 + x * 54000 + x * 22000, recombinant enzyme, SDS-PAGE); 73000 Da (x * 73000 + x * 54000 + x * 22000, recombinant enzyme, SDS-PAGE)
pH optimum: 7.6
Temperature optimum: 40 °C
Cloning: expression analysis by semi-quantitative PCR, sequence comparisons, subcloning of carp AChE in Escherichia coli strain DH5alpha, and expression of wild-type and mutant enzymes in Pichia pastoris strain X-33
Purification: recombinant wild-type and mutant enzymes 276fold from Pichia pastoris strain X-33 culture supernatant by anion exchange and edrophonium adsorption chromatography, followed by gel filtration
Names used: AChE

Xu, Y.; Colletier, J.P.; Jiang, H.; Silman, I.; Sussman, J.L.; Weik, M. Induced-fit or preexisting equilibrium dynamics? Lessons from protein crystallography and MD simulations on acetylcholinesterase and implications for structure-based drug design (2008), Protein Sci., 17, 601-605.
Organisms: Tetronarce californica
Protein: ache (P04058)
Substrates and products: the catalytic triad is formed by His440, Glu327, and Ser200, Trp84 and Trp279 are important for the enzyme activity
Subunits: crystal structure analysis of ligand-complexed enzyme and of native enzyme side-chain conformations accessed by molecular dynamics simulations, structure comparisons, overview
Crystal structure: X-ray diffraction crystal structure determination at 1.8 A resolution, crystal structure analysis of ligand-complexed enzyme and of native enzyme side-chain conformations accessed by molecular dynamics simulations, structure comparisons, overview
Application: drug development (the enzyme is a target for rational drug design)
Names used: AChE

Cibickova, L.; Radomir, H.; Stanislav, M.; Norbert, C.; Helena, Z.; Daniel, J.; Alena, T.; Eva, B.; Vladimir, P. The influence of simvastatin, atorvastatin and high-cholesterol diet on acetylcholinesterase activity, amyloid beta and cholesterol synthesis in rat brain (2009), Steroids, 74, 13-19.
Organisms: Rattus norvegicus
Protein: male Wistar rats
Substrates and products: S-acetylthiocholine + H2O -> acetate + thiocholine (detection with 5,5'-dithio-bis-2-nitrobenzoic acid, i.e. DTNB)
Activators (+): acetylcholinesterase activity remains unaffected by the two drugs simvastatin and atorvastatin, that reduce brain lathosterol and cholesterol synthesis rate but do not reduce cholesterol levels, overview
Inhibitors (-): acetylcholinesterase activity remains unaffected by the two drugs simvastatin and atorvastatin, that reduce brain lathosterol and cholesterol synthesis rate but do not reduce cholesterol levels, overview
Source tissue: brain
pH optimum: 7.6 (assay at)
Temperature optimum: 25 °C (assay at)

Worek, F.; Aurbek, N.; Wetherell, J.; Pearce, P.; Mann, T.; Thiermann, H. Inhibition, reactivation and aging kinetics of highly toxic organophosphorus compounds: Pig versus minipig acetylcholinesterase (2008), Toxicology, 244, 35-41.
Organisms: Sus scrofa
Protein: White Landrace pig and Goettingen minipig
Substrates and products: S-acetylthiocholine iodide + H2O -> acetate + thiocholine iodide (detection with 5,5'-dithio-bis-2-nitrobenzoic acid, i.e. DTNB)
Inhibitors (-): cyclosarin (a nerve agent); reactivation of organophosphorous compound/nerve agent-inhibited AChE by antimuscarinic drug oximes obidoxime, pralidoxime and HI 6, overview, aging and spontaneous reactivation of inhibited AChE; paraoxon; VR (nerve agent); VX (nerve agent) (a nerve agent)
Ki: inhibition kinetics of pesticides, pseudo-first-order rate constants, overview
KM: Michaelis-Menten kinetics
Specific activity: activity in White Landrace pig and Goettingen minipig whole blood and plasma, overview
Source tissue: erythrocyte
pH optimum: 7.4 (assay at)
Temperature optimum: 37 °C (assay at)
Names used: AChE

Herkert, N.M.; Eckert, S.; Eyer, P.; Bumm, R.; Weber, G.; Thiermann, H.; Worek, F. Identical kinetics of human erythrocyte and muscle acetylcholinesterase with respect to carbamate pre-treatment, residual activity upon soman challenge and spontaneous reactivation after withdrawal of the inhibitors (2008), Toxicology, 246, 188-192.
Organisms: Homo sapiens
Substrates and products: S-acetylthiocholine + H2O detection with 5,5'-dithio-bis-2-nitrobenzoic acid, i.e. DTNB; products: acetate + thiocholine
Inhibitors (-): paraoxon the inhibition gets irreversible due to aging, but is reversible before by oximes, pre-treatment with carbamates improves antidotal treatment substantially, high reversibility effects by pyridostigmine or physostigmine, overview; physostigmine 83-85% inhibition at 250 nM of erythrocyte and muscle enzymes, pre-inhibition of AChE with pyridostigmine or physostigmine results in a concentration-dependent increase in carbamylation, residual activity after soman inhibition and fraction of decarbamylation AChE after discontinuation of the inhibitors without differences between erythrocyte and muscle AChE; pyridostigmine pre-inhibition of AChE with pyridostigmine or physostigmine results in a concentration-dependent increase in carbamylation, residual activity after soman inhibition and fraction of decarbamylation AChE after discontinuation of the inhibitors without differences between erythrocyte and muscle AChE; soman the inhibition gets irreversible due to aging, but is reversible before by oximes, pre-treatment with carbamates improves antidotal treatment substantially, high reversibility effects by pyridostigmine or physostigmine, overview
Localisation: membrane bound
Source tissue: erythrocyte; muscle intercostal muscle
Temperature optimum: 37 assay at
Names used: AChE
pH Optimum: 7.4 assay at

Menichini, F.; Tundis, R.; Loizzo, M.; Bonesi, M.; Marrelli, M.; Statti, G.; Menichini, F.; Conforti, F.; Fitoterapia 80, 297-300 (2009) Acetylcholinesterase and butyrylcholinesterase inhibition of ethanolic extract and monoterpenes from Pimpinella anisoides V Brig. (Apiaceae)
Organisms: Electrophorus electricus
Protein: type VI-S enzyme
Natural substrates and products: acetylcholine + H2O -> acetate + choline
Inhibitors (-): (+)-limonene (isolated from the ethanolic extract from the fruits of Pimpinella anisoides); (+)-sabinene (isolated from the ethanolic extract from the fruits of Pimpinella anisoides); ethanolic extract from the fruits of Pimpinella anisoides, an aromatic plant and a spice, exhibits activity against AChE with an IC50 value of 0.2275 mg/ml, chemical composition of the extract, GC analysis, overview; physostigmine; trans-anethole (isolated from the ethanolic extract from the fruits of Pimpinella anisoides)
IC50: 0.00007 mM for physostigmine; 0.135 mM for trans-anethole; 0.177 mM for (+)-sabinene; 0.226 mM for (+)-limonene
Source tissue: commercial preparation
Names used: AChE

Shenouda, J.; Green, P.; Sultatos, L. An evaluation of the inhibition of human butyrylcholinesterase and acetylcholinesterase by the organophosphate chlorpyrifos oxon (2009), Toxicol. Appl. Pharmacol., 241, 135-142.
Organisms: Homo sapiens
Natural substrates and products: acetylcholine + H2O -> acetate + choline
Substrates and products: acetylthiocholine + H2O -> acetate + thiocholine
Inhibitors (-): chlorpyrifos oxon (i.e. (O,O-diethyl O-(3,5,6-trichloro-2-pyridyl)) phosphate, an organophosphate)
pH optimum: 7.4 (assay at)
Names used: AChE; the enzyme belongs to the superfamily of alpha/beta-hydrolase fold proteins

Guo, L.; Suarez, A.I.; Braden, M.R.; Gerdes, J.M.; Thompson, C.M. Inhibition of acetylcholinesterase by chromophore-linked fluorophosphonates (2010), Bioorg. Med. Chem. Lett., 20, 1194-1197.
Organisms: Electrophorus electricus, Mus musculus
Natural substrates and products: acetylcholine + H2O -> acetate + choline [Mus musculus, Electrophorus electricus]
Substrates and products: acetylcholine + H2O -> acetate + choline [Mus musculus, Electrophorus electricus]
Inhibitors (-): methyl (3-{4-[({[5-(dimethylamino)naphthalen-1-yl]sulfonyl}amino)methyl]-1H-1,2,3-triazol-1-yl}propyl)phosphonofluoridate [Electrophorus electricus, Mus musculus]; methyl (3-{4-[({[6-(diethylamino)-2-oxo-2H-chromen-3-yl]carbonyl}amino)methyl]-1H-1,2,3-triazol-1-yl}propyl)phosphonofluoridate [Electrophorus electricus, Mus musculus]; methyl (4-{4-[({[5-(dimethylamino)naphthalen-1-yl]sulfonyl}amino)methyl]-1H-1,2,3-triazol-1-yl}butyl)phosphonofluoridate [Electrophorus electricus, Mus musculus]; methyl (4-{4-[({[6-(diethylamino)-2-oxo-2H-chromen-3-yl]carbonyl}amino)methyl]-1H-1,2,3-triazol-1-yl}butyl)phosphonofluoridate [Electrophorus electricus, Mus musculus]; methyl [3-(4-{[(4-{(E)-[4-(dimethylamino)phenyl]diazenyl}benzoyl)amino]methyl}-1H-1,2,3-triazol-1-yl)propyl]phosphonofluoridate [Electrophorus electricus, Mus musculus]; methyl [3-(4-{[(pyren-2-ylsulfonyl)amino]methyl}-1H-1,2,3-triazol-1-yl)propyl]phosphonofluoridate [Electrophorus electricus, Mus musculus]; methyl [4-(4-{[(4-{(E)-[4-(dimethylamino)phenyl]diazenyl}benzoyl)amino]methyl}-1H-1,2,3-triazol-1-yl)butyl]phosphonofluoridate [Electrophorus electricus, Mus musculus]; methyl [4-(4-{[(pyren-2-ylsulfonyl)amino]methyl}-1H-1,2,3-triazol-1-yl)butyl]phosphonofluoridate [Electrophorus electricus, Mus musculus]; methyl {3-[4-({[(6-methoxy-2-oxo-2H-chromen-3-yl)carbonyl]amino}methyl)-1H-1,2,3-triazol-1-yl]propyl}phosphonofluoridate [Electrophorus electricus, Mus musculus]; methyl {4-[4-({[(6-methoxy-2-oxo-2H-chromen-3-yl)carbonyl]amino}methyl)-1H-1,2,3-triazol-1-yl]butyl}phosphonofluoridate [Electrophorus electricus, Mus musculus]; chromophore-linked fluorophosphonate inhibitors show bimolecular inhibition constants ranging from 0.3 * 105 M/min to 10.4 * 105 M/min [Electrophorus electricus, Mus musculus]; paraoxon [Electrophorus electricus, Mus musculus]
Source tissue: commercial preparation [Electrophorus electricus]; commercial preparation recombinant enzyme [Mus musculus]
Names used: AChE [Mus musculus, Electrophorus electricus]
Ki (mM): inhibition rate constants, overview [Mus musculus, Electrophorus electricus]

Soriano, E.; Samadi, A.; Chioua, M.; Rios, C.D.; Marco-Contelles, J. Molecular modelling, synthesis and acetylcholinesterase inhibition of ethyl 5-amino-2-methyl-6,7,8,9-tetrahydrobenzo[b][1,8]naphthyridine-3-carboxylate (2010), Bioorg. Med. Chem. Lett., 20, 2950-2953.
Organisms: Tetronarce californica
Protein: ache (P04058)
Inhibitors (-): 5-amino-2-methyl-6,7,8,9-tetrahydrobenzo[b][1,8]naphthyridine-3-carboxylate; ethyl 5-amino-2-methyl-6,7,8,9-tetrahydrobenzo[b][1,8]naphthyridine-3-carboxylate; inhibitor binding, molecular modelling, overview; sodium 5-amino-2-methyl-6,7,8,9-tetrahydrobenzo[b][1,8]naphthyridine-3-carboxylate
IC50: 0.0000053 mM for sodium 5-amino-2-methyl-6,7,8,9-tetrahydrobenzo[b][1,8]naphthyridine-3-carboxylate; 0.000015 mM for 5-amino-2-methyl-6,7,8,9-tetrahydrobenzo[b][1,8]naphthyridine-3-carboxylate; 0.00006 mM for ethyl 5-amino-2-methyl-6,7,8,9-tetrahydrobenzo[b][1,8]naphthyridine-3-carboxylate
Names used: AChE

Huang, L.; Shi, A.; He, F.; Li, X. Synthesis, biological evaluation, and molecular modeling of berberine derivatives as potent acetylcholinesterase inhibitors (2010), Bioorg. Med. Chem., 18, 1244-1251.
Organisms: Electrophorus electricus
Substrates and products: acetylcholine chloride + H2O -> acetate + choline chloride
Inhibitors (-): 9-O-[2-(9H-carbazole-4-yloxy)ethyl] berberine bromide; 9-O-[2-(benzotriazole-1-yloxy)ethyl] berberine bromide; 9-O-[2-(phenylol-1-yloxy)ethyl] berberine bromide; 9-O-[2-(phenylol-1-yloxy)hexyl] berberine bromide; 9-O-[3-(9H-carbazole-4-yloxy)propyl] berberine bromide; 9-O-[3-(benzotriazole-1-yloxy)propyl] berberine bromide; 9-O-[3-(phenylol-1-yloxy)propyl] berberine bromide; 9-O-[4-(9H-carbazole-4-yloxy)butyl] berberine bromide; 9-O-[4-(benzotriazole-1-yloxy)butyl] berberine bromide; 9-O-[4-(phenylol-1-yloxy)butyl] berberine bromide (most potent berberine derivative inhibitor, mixed type inhibition); 9-O-[5-(9H-carbazole-4-yloxy)butyl] berberine bromide; 9-O-[5-(benzotriazole-1-yloxy)pentyl] berberine bromide; 9-O-[5-(phenylol-1-yloxy)pentyl] berberine bromide; 9-O-[6-(9H-carbazole-4-yloxy)butyl] berberine bromide; 9-O-[6-(benzotriazole-1-yloxy)hexyl] berberine bromide; Berberine (competitive inhibition); donepezil; galanthamine; huperzine A; synthesis and biological evaluation of berberine derivatives as potent acetylcholinesterase inhibitors, kinetic and molecular modeling studies, overview; tacrine
Ki: 0.000045 mM for 9-O-[4-(phenylol-1-yloxy)butyl] berberine bromide (pH 8.0, 37°C); 0.000289 mM for Berberine (pH 8.0, 37°C)
IC50: 0.000052 mM for 9-O-[2-(phenylol-1-yloxy)hexyl] berberine bromide (pH 8.0, 37°C); 0.000097 mM for 9-O-[4-(phenylol-1-yloxy)butyl] berberine bromide (pH 8.0, 37°C); 0.000123 mM for 9-O-[3-(phenylol-1-yloxy)propyl] berberine bromide (pH 8.0, 37°C); 0.000224 mM for 9-O-[2-(phenylol-1-yloxy)ethyl] berberine bromide (pH 8.0, 37°C); 0.000224 mM for 9-O-[4-(benzotriazole-1-yloxy)butyl] berberine bromide (pH 8.0, 37°C); 0.00028 mM for 9-O-[5-(benzotriazole-1-yloxy)pentyl] berberine bromide (pH 8.0, 37°C); 0.000359 mM for 9-O-[3-(benzotriazole-1-yloxy)propyl] berberine bromide (pH 8.0, 37°C); 0.000374 mM for Berberine (pH 8.0, 37°C); 0.000375 mM for 9-O-[2-(benzotriazole-1-yloxy)ethyl] berberine bromide (pH 8.0, 37°C); 0.000398 mM for 9-O-[5-(phenylol-1-yloxy)pentyl] berberine bromide (pH 8.0, 37°C); 0.000515 mM for 9-O-[6-(benzotriazole-1-yloxy)hexyl] berberine bromide (pH 8.0, 37°C); 0.000623 mM for galanthamine (pH 8.0, 37°C); 0.000856 mM for 9-O-[4-(9H-carbazole-4-yloxy)butyl] berberine bromide (pH 8.0, 37°C); 0.00112 mM for 9-O-[3-(9H-carbazole-4-yloxy)propyl] berberine bromide (pH 8.0, 37°C); 0.00123 mM for 9-O-[2-(9H-carbazole-4-yloxy)ethyl] berberine bromide (pH 8.0, 37°C); 0.00168 mM for 9-O-[5-(9H-carbazole-4-yloxy)butyl] berberine bromide (pH 8.0, 37°C); 0.0021 mM for 9-O-[6-(9H-carbazole-4-yloxy)butyl] berberine bromide (pH 8.0, 37°C)
Source tissue: commercial preparation
pH optimum: 8 (in vitro assay at)
Temperature optimum: 37 °C (in vitro assay at)
Names used: AChE

Geissler, T.; Brandt, W.; Porzel, A.; Schlenzig, D.; Kehlen, A.; Wessjohann, L.; Arnold, N. Acetylcholinesterase inhibitors from the toadstool Cortinarius infractus (2010), Bioorg. Med. Chem., 18, 2173-2177.
Organisms: Homo sapiens
Substrates and products: bioassay for inhibition of fibril formation, i.e. Thioflavin T assay
Inhibitors (-): 10-hydroxy-infractopicrin (isolated from Cortinarius infractus, inhibits acetylcholinesterase, but does not inhibit butyrylcholinesterase); galanthamine (inhibits also butyrylcholinesterase); infractopicrin (isolated from Cortinarius infractus, inhibits acetylcholinesterase, but does not inhibit butyrylcholinesterase); inhibitors docking studies, enzyme binding structure and molecular modeling, overview; physostigmine (inhibits also butyrylcholinesterase); tacrine (inhibits also butyrylcholinesterase)
IC50: 0.00071 mM for tacrine; 0.0026 mM for physostigmine; 0.0087 mM for galanthamine; 0.0097 mM for infractopicrin; 0.0127 mM for 10-hydroxy-infractopicrin
Application: drug development (AChE is a target for development of improved inhibitots in therapy of Alzheimer's disease); medicine (inhibition of acetylcholinesterase and therefore prevention of acetylcholine degradation is one of the most accepted therapy opportunities for Alzheimer's disease)
Names used: AChE

Dutta, S.; Malla, R.K.; Bandyopadhyay, S.; Spilling, C.D.; Dupureur, C.M. Synthesis and kinetic analysis of some phosphonate analogs of cyclophostin as inhibitors of human acetylcholinesterase (2010), Bioorg. Med. Chem., 18, 2265-2274.
Organisms: Electrophorus electricus
Natural substrates and products: acetylcholine + H2O -> acetate + choline
Substrates and products: acetylthiocholine + H2O -> acetate + thiocholine
Inhibitors (-): (2-methoxy-7-methyl-2-oxido-2,3,4,5-tetrahydro-1,2-oxaphosphepin-6-yl)methanol; (3R,5aR)-3-methoxy-1-methyl-4,5,5a,6-tetrahydro-3H,8H-furo[3,4-e][1,2]oxaphosphepin-8-one 3-oxide (a diastereoisomeric bicyclic phosphonate analogue); (3S,5aR)-3-methoxy-1-methyl-4,5,5a,6-tetrahydro-3H,8H-furo[3,4-e][1,2]oxaphosphepin-8-one 3-oxide (a diastereoisomeric bicyclic phosphonate analogue); (E)-dimethyl 1-(2-oxodihydrofuran-3(2H)-ylidene)ethyl phosphate; (Z)-dimethyl 1-(2-oxodihydrofuran-3(2H)-ylidene)ethyl phosphate; cyclophostin (a natural AChE inhibitor); diethylfluorophosphate; diisopropylfluorophosphate; methyl (2R,5R)-5-[(benzyloxy)methyl]-2-methoxy-7-methyl-2,3,4,5-tetrahydro-1,2-oxaphosphepine-6-carboxylate 2-oxide; methyl (2S,5R)-5-[(benzyloxy)methyl]-2-methoxy-7-methyl-2,3,4,5-tetrahydro-1,2-oxaphosphepine-6-carboxylate 2-oxide; methyl 1-methoxy-5-methyl-1,2,3,6-tetrahydrophosphinine-4-carboxylate 1-oxide; methyl 2-acetyl-4-(dimethoxyphosphoryl)butanoate; methyl 2-acetyl-5-(dimethoxyphosphoryl)pent-4-enoate; methyl 2-acetyl-5-(dimethoxyphosphoryl)pentanoate; methyl 2-methoxy-7-methyl-2,3,4,5-tetrahydro-1,2-oxaphosphepine-6-carboxylate 2-oxide; synthesis and kinetic analysis of some phosphonate analogs of cyclophostin as inhibitors of acetylcholinesterase, mechanism of inhibition, overview; paraoxon; soman; Tabun; VX (nerve agent)
Ki: 0.0000008 mM for cyclophostin (pH 7.5, 25°C); 0.006 mM for diisopropylfluorophosphate (pH 7.5, 25°C); 0.024 mM for (3S,5aR)-3-methoxy-1-methyl-4,5,5a,6-tetrahydro-3H,8H-furo[3,4-e][1,2]oxaphosphepin-8-one 3-oxide (pH 7.5, 25°C); 0.076 mM for methyl 2-methoxy-7-methyl-2,3,4,5-tetrahydro-1,2-oxaphosphepine-6-carboxylate 2-oxide (pH 7.5, 25°C); 0.14 mM for (3R,5aR)-3-methoxy-1-methyl-4,5,5a,6-tetrahydro-3H,8H-furo[3,4-e][1,2]oxaphosphepin-8-one 3-oxide (pH 7.5, 25°C); 0.31 mM for methyl 1-methoxy-5-methyl-1,2,3,6-tetrahydrophosphinine-4-carboxylate 1-oxide (pH 7.5, 25°C)
IC50: 0.00012 mM for diisopropylfluorophosphate (pH 7.5, 25°C); 0.0003 mM for (3S,5aR)-3-methoxy-1-methyl-4,5,5a,6-tetrahydro-3H,8H-furo[3,4-e][1,2]oxaphosphepin-8-one 3-oxide (pH 7.5, 25°C); 0.003 mM for (3R,5aR)-3-methoxy-1-methyl-4,5,5a,6-tetrahydro-3H,8H-furo[3,4-e][1,2]oxaphosphepin-8-one 3-oxide (pH 7.5, 25°C); 0.005 mM for methyl 1-methoxy-5-methyl-1,2,3,6-tetrahydrophosphinine-4-carboxylate 1-oxide (pH 7.5, 25°C); 0.006 mM for methyl (2R,5R)-5-[(benzyloxy)methyl]-2-methoxy-7-methyl-2,3,4,5-tetrahydro-1,2-oxaphosphepine-6-carboxylate 2-oxide (pH 7.5, 25°C); 0.007 mM for methyl 2-methoxy-7-methyl-2,3,4,5-tetrahydro-1,2-oxaphosphepine-6-carboxylate 2-oxide (pH 7.5, 25°C); 0.035 mM for methyl (2S,5R)-5-[(benzyloxy)methyl]-2-methoxy-7-methyl-2,3,4,5-tetrahydro-1,2-oxaphosphepine-6-carboxylate 2-oxide (pH 7.5, 25°C); 0.07 mM for (E)-dimethyl 1-(2-oxodihydrofuran-3(2H)-ylidene)ethyl phosphate (pH 7.5, 25°C); 0.6 mM for (2-methoxy-7-methyl-2-oxido-2,3,4,5-tetrahydro-1,2-oxaphosphepin-6-yl)methanol (pH 7.5, 25°C); 1 mM for (Z)-dimethyl 1-(2-oxodihydrofuran-3(2H)-ylidene)ethyl phosphate (above, pH 7.5, 25°C)
pH optimum: 7.5 (irreversible inhibition assay at); 8 (enzyme assay at)
Temperature optimum: 25 °C (irreversible inhibition assay at); 37 °C (assay at)
Names used: AChE

Bharate, S.B.; Guo, L.; Reeves, T.E.; Cerasoli, D.M.; Thompson, C.M. Bisquaternary pyridinium oximes: Comparison of in vitro reactivation potency of compounds bearing aliphatic linkers and heteroaromatic linkers for paraoxon-inhibited electric eel and recombinant human acetylcholinesterase (2010), Bioorg. Med. Chem., 18, 787-794.
Organisms: Electrophorus electricus, Homo sapiens
Natural substrates and products: acetylcholine + H2O -> acetate + choline [Homo sapiens, Electrophorus electricus]
Inhibitors (-): comparison of bisquaternary pyridinium oximes in in vitro reactivation paraoxon-inhibited and tabun-inhibited acetylcholinesterase from Electrophorus electricus and Homo sapiens, overview. Effects on reactivation potency of compounds bearing aliphatic linkers and heteroaromatic linkers, kinetics, overview [Electrophorus electricus]; comparison of bisquaternary pyridinium oximes in in vitro reactivation paraoxon-inhibited and tabun-inhibited acetylcholinesterase from Electrophorus electricus and Homo sapiens, overview. Effects on reactivation potency of compounds bearing aliphatic linkers and heteroaromatic linkers, kinetics, detailed overview [Homo sapiens]
Source tissue: commercial preparation [Electrophorus electricus]; commercial preparation (recombinant enzyme) [Homo sapiens]

Kovarova, M.; Komers, K.; Stepankova, S.; Cegan, A. Inhibition of acetylcholinesterase by 14 achiral and five chiral imidazole derivates (2010), Biores. Technol., 101, 6281-6283.
Organisms: Electrophorus electricus
Inhibitors (-): synthesis and inhibitory potencies of 2(2-alkoxyphenyl)-1H-imidazoles and benzyl[1-(1H-imidazol-4(5)-yl)ethyl]carbamate compounds, inhibition mechanism, overview
Ki: inhibition kinetics of 2(2-alkoxyphenyl)-1H-imidazoles and benzyl[1-(1H-imidazol-4(5)-yl)ethyl]carbamate compounds, overview
Source tissue: commercial preparation
pH optimum: 8 (assay at)
Temperature optimum: 25 °C (assay at)
Names used: AChE